fenarimol
Homo sapiens, Comparative Toxicogenomics Database, MeSH C033789

Fenarimol results in increased activity of protein:
- ESR1, ESR2 (PMID 15064155)
- NR1I2 (PMID 16565514)

Fenarimol binds to protein:
- AR, ESR1 (PMID 15253041)

Fenarimol results in decreased activity of protein:
- CYP19A1 (PMID 10806373)
- SRD5A2 (PMID 17218080)

Fenarimol results in decreased expression of mRNA:
- ESR1 (PMID 15261991)

Fenarimol results in increased expression of mRNA:
- ESR2 (PMID 15261991)

Interactions in context:
- Dihydrotestosterone inhibits the reaction [fenarimol results in increased activity of AR protein] (PMID 15064155)
- fenarimol inhibits the reaction [[6-fluorotestosterone co-treated with Norgestrel] binds to and results in increased activity of AR protein] (PMID 33049310)
- fenarimol inhibits the reaction [Dihydrotestosterone results in increased activity of AR protein] (PMID 26602169)
- fenarimol inhibits the reaction [Metribolone results in increased activity of AR protein] (PMID 18324785)
- afimoxifene inhibits the reaction [[fenarimol co-treated with Estradiol] results in increased activity of ESR1 protein] (PMID 26812056)
- afimoxifene inhibits the reaction [fenarimol results in increased activity of ESR1 protein] (PMID 26812056)
- [Chlorpyrifos co-treated with fenarimol co-treated with Estradiol] results in increased activity of ESR1 protein (PMID 26812056)
- fenarimol binds to and results in increased activity of ESR1 protein (PMID 10789375, 16626760, 29162470)
- fenarimol promotes the reaction [Estradiol results in increased activity of ESR1 protein] (PMID 26812056)
- Fulvestrant inhibits the reaction [[fenarimol co-treated with Estradiol] results in increased activity of ESR1 protein] (PMID 26812056)
- Fulvestrant inhibits the reaction [fenarimol results in increased activity of ESR1 protein] (PMID 26812056)
- fenarimol binds to and results in increased activity of ESR2 protein (PMID 33049310)
- fenarimol promotes the reaction [Estradiol results in increased expression of ESR2 mRNA] (PMID 15261991)
- fenarimol binds to and results in increased activity of NR1I2 protein (PMID 21115097, 33049310)
- fenarimol binds to and results in increased activity of PPARG protein (PMID 33049310)
- fenarimol binds to and results in decreased activity of THRA protein (PMID 33049310)
- fenarimol binds to and results in decreased activity of THRB protein (PMID 33049310)

Effects on cell and tissue processes:
- fenarimol results in increased cell population proliferation, in MCF-7 Cells (PMID 24213142)
- Fulvestrant inhibits the reaction [fenarimol results in increased cell population proliferation], in MCF-7 Cells (PMID 24213142)
